Relations of Homo sapiens LINC02280 in Comparative Toxicogenomics Database, through Pathway Commons

LINC02280 is affected by Lactic Acid [PMID 30851411].